Candidate Homo sapiens genes, from OCR of the figure and alias matching: FZD1, FZD10, FZD2, FZD3, FZD4, FZD5, FZD6, FZD7, FZD8, FZD9, WNT1, WNT2, WNT2B, WNT3, WNT3A, WNT4, WNT6, WNT7A, WNT7B, WNT8A, WNT8B, WNT9A, WNT9B, WNT10A, WNT10B, WNT11, WNT16, WNT5A, WNT5B, LRP6, LRP5

Caption: The potential implications of Wnt/β-catenin among cells from ischemic brain. After an ischemia incident, the microenvironment in ischemic brain leads to decreased activity of Wnt/β-catenin signaling pathway. The regulatory mechanisms of which include increased level of Dkks and sFRPs, which leads to increased BBB disruption, neuronal apoptosis, demyelination, and overactivation of microglia.
Paper: Activation of Wnt/Beta-Catenin Signaling Pathway as a Promising Therapeutic Candidate for Cerebral Ischemia/Reperfusion Injury. Zhizhun Mo, et al. Front Pharmacol. 2022;13:914537. PMC9163667, F3
Pathway figure: Activation of Wnt/Beta-Catenin Signaling Pathway as a Promising Therapeutic Candidate for Cerebral Ischemia/Reperfusion Injury
